Glycine Agents
Rattus norvegicus, Comparative Toxicogenomics Database, MeSH D018684

Interactions in context:
- Glycine Agents inhibits the reaction [Carbon Tetrachloride results in increased expression of ACTA2 protein] (PMID 11408273)
- Glycine Agents inhibits the reaction [Carbon Tetrachloride results in increased expression of TGFB1 mRNA] (PMID 11408273)
- Glycine Agents inhibits the reaction [Carbon Tetrachloride results in increased expression of TGFB1 protein] (PMID 11408273)
